Type: protein
Organism: Homo sapiens

Targets:
- [this protein] down-regulates CDK1 by phosphorylation at Tyr15. PMID 16096060
- [this protein] down-regulates CDK2 by phosphorylation at Tyr15. PMID 11029659
- [this protein] destabilizes ERG by phosphorylation at Tyr183. PMID 32871104
- [this protein] down-regulates the activity of PLRG1 by phosphorylation. PMID 33450002
- [this protein] down-regulates the activity of PTP4A1 by phosphorylation. PMID 33450002

Regulator: WEE1
Identifier: P30291
Protein name: Wee1-like protein kinase